UMP biosynthesis via de novo pathway in Nicotiana tabacum (Common tobacco)

Class: Pyrimidine metabolism

Sub-pathway: UMP from orotate
Step 1 of 2: Uridine 5'-monophosphate synthase, gene PYR5-6, UniProt Q42942, EC 2.4.2.10, 4.1.1.23
  orotidine 5'-phosphate + diphosphate = orotate + 5-phospho-alpha-D-ribose 1-diphosphate [RHEA:10380]
  orotidine 5'-phosphate + H(+) = UMP + CO2 [RHEA:11596]
Step 2 of 2: Uridine 5'-monophosphate synthase, gene PYR5-6, UniProt Q42942, EC 2.4.2.10, 4.1.1.23
  orotidine 5'-phosphate + diphosphate = orotate + 5-phospho-alpha-D-ribose 1-diphosphate [RHEA:10380]
  orotidine 5'-phosphate + H(+) = UMP + CO2 [RHEA:11596]
